MNXR185652: reaction in the MetaNetX namespace

Reaction: Reduced flavin + omega-Hydroxyphylloquinone + O2 = Flavin + omega-oxophylloquinone + 2 H2O
Not balanced or not checked.
Compounds:
- Reduced flavin (MNXM728242; seedM:cpd21035), C12H11N4O2*, charge 0, SMILES [*]N1C2=CC(C)=C(C)C=C2NC2C(=O)NC(=O)N=C21
- omega-Hydroxyphylloquinone (MNXM728830; keggC:C20806), C31H46O3, charge 0, SMILES CC1=C(C/C=C(\C)CCCC(C)CCCC(C)CCCC(C)CO)C(=O)C2=C(C=CC=C2)C1=O
- O2 (MNXM735438; chebi:15379), O2, charge 0, SMILES O=O
- Flavin (MNXM729101; seedM:cpd11630), C12H9N4O2*, charge 0, SMILES [*]N1C2=CC(C)=C(C)C=C2N=C2C(=O)NC(=O)N=C21
- omega-oxophylloquinone (MNXM819053; metacycM:CPD-21319), C31H44O3, charge 0, SMILES CC1=C(C/C=C(\C)CCCC(C)CCCC(C)CCCC(C)C=O)C(=O)C2=C(C=CC=C2)C1=O
- H2O (WATER; mnx:WATER), H2O, charge 0, SMILES [H]O[H]

The same reaction in each source database:
- ModelSEED rxn44300: O2 + Reduced flavin + omega-Hydroxyphylloquinone = 2 H2O + H+ + Flavin + omega-oxophylloquinone
